proL
Escherichia coli K-12 MG1655, RegulonDB 14.5

Location: 2286211-2286287, forward strand
Promoter sequences: the transcription start is the capital letter

Genes in order:
1. proL (b2189): tRNA-Pro(GGG)

Transcription units:
- proL, from promoter proLp (sigma70), start -4 from proL, sequence atcagttagcgaaatatcttacttgcaatcggtgtggaaaacggtagtattagcagccacGagtcggcacgtagcgcagcc; activated by Fis; ends at a mapped terminator. Weak evidence.
